1-(6-hydroxymethylinositol)-2-O-methyl-3-O-octadecyl-sn-glycerocarbonate
Homo sapiens, Comparative Toxicogenomics Database, MeSH C577331

Effects on cell and tissue processes:
- 1-(6-hydroxymethylinositol)-2-O-methyl-3-O-octadecyl-sn-glycerocarbonate inhibits the reaction [PROM1 protein inhibits the reaction [Arsenic Trioxide results in increased positive regulation of apoptotic process]], in Cell Line, Tumor (PMID 21788103)
- 1-(6-hydroxymethylinositol)-2-O-methyl-3-O-octadecyl-sn-glycerocarbonate inhibits the reaction [INS protein results in increased positive regulation of protein import into nucleus], in Hep G2 Cells (PMID 29416063)
- 1-(6-hydroxymethylinositol)-2-O-methyl-3-O-octadecyl-sn-glycerocarbonate inhibits the reaction [[INS protein results in increased positive regulation of protein import into nucleus] which affects the localization of AHR protein], in Hep G2 Cells (PMID 29416063)
- 1-(6-hydroxymethylinositol)-2-O-methyl-3-O-octadecyl-sn-glycerocarbonate inhibits the reaction [PROM1 protein results in increased positive regulation of protein kinase B signaling], in Cell Line, Tumor (PMID 21788103)
